Organism: Homo sapiens

Complexes listed under this subunit:
1. [this subunit] x2 [PDB; PDB:5ct3, PDB:3mkp, PDB:1nk1, PDB:1gmo, PDB:2qj2, PDB:5cs5, PDB:5coe, PDB:3sp8]

Subunit: HGF